A lipid-related gene of Rattus norvegicus (LIPID MAPS Proteome Database).

EC Number: 2.3.1.15
Summary: mitochondrial glycerol-phosphate acyltransferase enzyme; regulated by phosphorylation [RGD, Feb 2006]
Catalytic Activity: Acyl-CoA + sn-glycerol 3-phosphate = CoA + 1- acyl-sn-glycerol 3-phosphate
Function: Esterifies acyl-group from acyl-ACP to the sn-1 position of glycerol-3-phosphate, an essential step in glycerolipid biosynthesis
Pathway: Phospholipid metabolism; CDP-diacylglycerol biosynthesis; CDP-diacylglycerol from sn-glycerol 3-phosphate: step 1/3.
Similarity: Belongs to the GPAT/DAPAT family
Subcellular Location: Mitochondrion outer membrane ; Multi-pass membrane protein .
KEGG pathways: Glycerolipid metabolism; Glycerophospholipid metabolism; Metabolic pathways; Triacylglycerol biosynthesis
Reactome pathways: Activation of gene expression by SREBF (SREBP); Fatty acid, triacylglycerol, and ketone body metabolism; Glycerophospholipid biosynthesis; Metabolism; Metabolism of lipids and lipoproteins; Phospholipid metabolism; Regulation of cholesterol biosynthesis by SREBP (SREBF); Synthesis of PA; Triglyceride Biosynthesis
GO function: glycerol-3-phosphate O-acyltransferase activity (IDA)
GO process: CDP-diacylglycerol biosynthetic process (IEA); cellular response to insulin stimulus (IDA); positive regulation of triglyceride biosynthetic process (IDA); response to activity (IDA); response to cadmium ion (IEP); response to fructose (IEP); response to nutrient levels (IEP)
GO component: integral component of membrane (IEA); mitochondrial membrane (IDA); mitochondrial outer membrane (IDA); mitochondrion (TAS); plasma membrane (IEA)
Domains: Glycerol-3-phosphate O-acyltransferase/Dihydroxyacetone phosphate acyltransferase; Glycerol-3-phosphate acyltransferase, PlsB; Phospholipid/glycerol acyltransferase

This is Gpam, glycerol-3-phosphate acyltransferase, mitochondrial (Rattus norvegicus).